EC 3.1.4.12: sphingomyelin phosphodiesterase (BRENDA) (part 3 of 12)
Inhibitors (-) in Homo sapiens: 3-[(3-cholamidopropyl)dimethyl-ammonio]-1-propanesulfonate [Zou 1989]; Brij 56 [Zou 1989]; cholate [Zou 1989]; Cu2+ [Vanha-Perttula 1988, Okazaki 1994, Chatterjee 1999]; Zn2+ [Vanha-Perttula 1988, Okazaki 1994]; 2'-AMP (mixture with 3'-AMP) [Quintern 1987]; 3'-AMP (mixture with 2'-AMP) [Quintern 1987]; 3-[benzyl(tert-butyl)amino]-1-(4-nitrophenyl)propan-1-one [Quintern 1987]; 5'-AMP [Quintern 1987]; adenine-9-beta-D-arabinofuranoside 5'-monophosphate [Quintern 1987]; adenosine 3',5'-diphosphate [Quintern 1987]; adenosine 5'-monophosphate (periodate-oxidized and an isomer with arabinose instead of ribose as sugar component) [Quintern 1987]; Adenosine 5'-O-thiomonosulfate [Quintern 1987]; adenosine 5'-phosphosulfate [Quintern 1987]; dithioerythritol [Quintern 1987]; phosphatidylinositol [Quintern 1987]; phosphatidylinositol 4',5'-bisphosphate [Quintern 1987]; pronase E (reduction of stimulation of the two activator proteins) [Christmanou 1985]; Cetylpyridinium chloride [Callahan 1981]; sphingosylphosphocholine [Callahan 1981]; phosphate [Pentchev 1977]; Ca2+ (slight) [Okazaki 1994]; Fe3+ [Okazaki 1994]; 3-[(3-cholamidopropyl)dimethyl-ammonio]-1-propanesulfonate (inhibits taurocholate-induced activation) [Duan 1997]; phosphorylcholine [Duan 1997]; dichloroisocoumarin [Mansat 1997]; N-tosyl-L-phenylalanyl chloromethyl ketone [Mansat 1997]; glutathione [Chatterjee 1999]; 1,10-phenanthroline [He 1999]; dithiothreitol [He 1999]; mannose 6-phosphate (Niemann-Pick disease fibroblasts) [He 1999]; sulphydryl reagents [He 1999]; Triton X-100 [Samet 1999]; Mn2+ (above 0.5 mM) [Tomiuk 2000]; EDTA (5 mM, complete inhibition, activity is comletely restored by the subsequent addition of 10 mM Mg2+ or Mn2+) [Hofmann 2000]; EDTA (alk-SMase activity with platelet-inactivating factor) [Wu 2006]; platelet-inactivating factor (competitive inhibition of sphingomyelin hydrolysis) [Wu 2006]; sphingomyelin (strong competitive inhibition of platelet-inactivating factor hydrolysis) [Wu 2006]; in polarized cells, ursodeoxycholic acid has no effect in acid and neutral sphingomyelinase. In monolayer cell ursodeoxycholic acid reduces both acid and neutral sphingomyelinase activities [Liu 2006]; the tricyclic antidepressant desipramine possibly induces intracellular proteolysis of A-SMase by displacing the enzyme from its membrane-bound lipid substrate and thereby making it sensitive to proteolysis. The resulting loss of lysosomal A-SMase activity may well trigger the lysosomal lipid accumulation [Koelzer 2004b]
Inhibitors (-) in Homo sapiens: scyphostatin [Krut 2006]; 3',5'-cAMP (IC50: above 0.5 mM) [Testai 2004a]; 5-adenoylimino phosphate (IC50: above 0.5 mM) [Testai 2004a]; adeno 5'-diphosphate (IC50: above 0.5 mM) [Testai 2004a]; adeno-2',3'-cyclic phospho 5'-monophosphate (IC50: 0.2 mM) [Testai 2004a]; adeno-2',3'-cyclic phospho 5'-phosphosulfate (IC50: 0.5 mM) [Testai 2004a]; ADP (IC50: 0.3 mM) [Testai 2004a]; AMP (IC50: 0.08 mM, non-competitive inhibition) [Testai 2004a]; ATP (IC50: 0.8 mM) [Testai 2004a]; lysophosphatidic acid (IC50: 0.04 mM) [Testai 2004a]; NAD+ (IC50: above 0.5 mM) [Testai 2004a]; NADP+ (IC50: above 0.5 mM) [Testai 2004a]; phosphate (IC50: 10 mM, non-competitive inhibition) [Testai 2004a]; phosphatidyl-myo-inositol 3,4,5-triphosphate (IC50: 0.003 mM) [Testai 2004a]; phosphatidyl-myo-inositol 4,5-diphosphate (IC50: 0.25 mM) [Testai 2004a]; phosphatidylcholine (IC50: 2 mM) [Testai 2004a]; 27-Hydroxycholesterol (inhibition of acid sphingomyelinase; inhibition of neutral sphingomyelinase occurs at a posttranscriptional level) [Zhou 2004]; desipramine [Zhou 2004]; GW4869 (specific inhibition) [Clarke 2006a]; oxidized glutathione (reversible inhibition of nSMase1) [Clarke 2006a]; peroxynitrite (irreversible inhibition of nSMase1) [Clarke 2006a]; reactive oxygen species (reversible inhibition of nSMase1) [Clarke 2006a]; 3-O-methylsphingomyelin [Clarke 2006b]; C11AG (inhibits N-SMases in T-cells and macrophages) [Clarke 2006b]; GW4869 (noncompetitive) [Clarke 2006b]; manumycin A [Clarke 2006b]; protein kinase C-delta inhibits the activation of N-SMase by 1,25-dihydroxyvitamin D3 [Clarke 2006b]; scyphostatin (isolated from Discomycetes, specifically inhibits N-SMases) [Clarke 2006b]; desipramine (inhibits acidic SMase) [Doehner 2007]; CHAPS (CHAPS and Triton X-100 that are commonly used in acid and neutral SMase assays, do not stimulate but rather strongly inhibit the bile salt-induced activation of Alk-SMase) [Duan 2007b]; Alk-SMase is resistant to trypsin digestion [Duan 2007b]; Triton X-100 (CHAPS and Triton X-100 that are commonly used in acid and neutral SMase assays, do not stimulate but rather strongly inhibit the bile salt-induced activation of Alk-SMase) [Duan 2007b]; Zn2+ (Alk-SMase) [Duan 2007b]; desipramine (inhibits the acid SMase, and lipopolysaccharide induction of interleukin-8 synthesis in vivo) [Walton 2006]; GW4869 (inhibits the neutral SMase, and lipopolysaccharide induction of interleukin-8 synthesis in vivo) [Walton 2006]; amlodipine [Kornhuber 2008]
Inhibitors (-) in Homo sapiens: astemizole [Kornhuber 2008]; benztropine [Kornhuber 2008]; bepridil [Kornhuber 2008]; camylofin [Kornhuber 2008]; chlorprothixene [Kornhuber 2008]; clomiphene [Kornhuber 2008]; cloperastine [Kornhuber 2008]; cyclobenzaprine [Kornhuber 2008]; cyproheptadine [Kornhuber 2008]; doxepine [Kornhuber 2008]; drofenine [Kornhuber 2008]; fendiline [Kornhuber 2008]; fluoxetine [Kornhuber 2008]; maprotiline [Kornhuber 2008]; ASM detachment from lysosomal membranes, caused by weak bases inhibit the enzyme, usage of structure-property-activity relation model in inhibitor screening, overview, no inhibition of ASM by dicyclomine, diphenhydramine, diphenylpyraline, donepezil, lercanidipine, mebeverine, memantine, oxymetazoline, oxyphencyclimine, pyrilamine, triprolidine, and xylometazoline [Kornhuber 2008]; norfluoxetine [Kornhuber 2008]; nortriptyline [Kornhuber 2008]; paroxetine [Kornhuber 2008]; pimethixene [Kornhuber 2008]; promazine [Kornhuber 2008]; Promethazine [Kornhuber 2008]; protriptyline [Kornhuber 2008]; sertraline [Kornhuber 2008]; suloctidil [Kornhuber 2008]; terfenadine [Kornhuber 2008]; triflupromazine [Kornhuber 2008]; curcumin (inhibits acid SMase, but not neutral and alkaline SMase, in Caco-2 cells with an antiproliferative effect, the effect is more potent in monolayers than in polarised cells, metabolis effects, overview) [Cheng 2007b]; Triton X-100 (strong inhibition in the presence of 0.05-0.2% Triton X-100) [Andersson 2008]; D609 (nonspecific sphingomyelinase inhibitor) [Smith 2008a]; desipramine is a cationic amphiphile that triggers ASM proteolysis [Smith 2008a]; prolonged treatment with adriamycin by 24 h and beyond causes a down-regulation in nSMase3 expression, activation of p53 also down-regulates nSMase3 expression [Corcoran 2008]; 3-acetyl-11-keto-beta-boswellic acid (62% inhibition of acid SMase at 0.1 mM) [Zhang 2009b]; 3-acetyl-11-keto-beta-boswellic acid does not inhibit neutral or alkaline SMase activity [Zhang 2009b]; (1-aminodecane-1,1-diyl)bis(phosphonic acid) (a substrate analogue inhibitor of aSMase) [Arenz 2010]; AD2765 (a substrate analogue inhibitor of aSMase) [Arenz 2010]; alpha-mangostin (a xanthone from the bark of Garcinia speciosa) [Arenz 2010]; amitriptyline (performs indirect inhibition of aSMase) [Arenz 2010]; cowanin (a xanthone from the bark of Garcinia speciosa) [Arenz 2010]; cowanol (a xanthone from the bark of Garcinia speciosa) [Arenz 2010]; desipramine (performs indirect inhibition of aSMase) [Arenz 2010]
Inhibitors (-) in Homo sapiens: imipramine (performs indirect inhibition of aSMase) [Arenz 2010]; phosphatidyl inositol-3,5-bisphosphate [Arenz 2010]; phosphatidylinositol-4,5-bisphosphate [Arenz 2010]; SR33557 (the calcium channel inhibitor performs indirect inhibition of aSMase) [Arenz 2010]; desipramine (inhibits the processed lysosomal L-SMase) [Jenkins 2011]; amitriptyline (specific inhibitor) [Miller 2012, Bai 2015]; desipramine (specific inhibitor) [Miller 2012]; imipramine (specific inhibitor) [Miller 2012, Bai 2015]; Zn2+ (required for activity, best at 0.5-1 mM, inhibitory above 10 mM) [Muehle 2013]; L-carnitine (specific inhibitor) [Bai 2015]; fluphenazine [Klutzny 2017]; Zn2+ (high millimolar Zn2+ concentration leads to inhibition of enzyme activity) [Lim 2016]; ES048 (when tested in splenocyte extracts, ES048 specifically inhibits enzyme activity up to a concentration of 0.002 mM) [Collenburg 2017]
IC50 in Homo sapiens: 0.003 mM for phosphatidyl-myo-inositol 3,4,5-triphosphate (IC50: 0.003 mM) [Testai 2004a]; 0.04 mM for lysophosphatidic acid (IC50: 0.04 mM) [Testai 2004a]; 0.08 mM for AMP (IC50: 0.08 mM, non-competitive inhibition) [Testai 2004a]; 0.2 mM for adeno-2',3'-cyclic phospho 5'-monophosphate (IC50: 0.2 mM) [Testai 2004a]; 0.25 mM for phosphatidyl-myo-inositol 4,5-diphosphate (IC50: 0.25 mM) [Testai 2004a]; 0.3 mM for ADP (IC50: 0.3 mM) [Testai 2004a]; 0.5 mM for adeno-2',3'-cyclic phospho 5'-phosphosulfate (IC50: 0.5 mM) [Testai 2004a]; 0.5 mM for NAD+ (IC50: above 0.5 mM) [Testai 2004a]; 0.5 mM for NADP+ (IC50: above 0.5 mM) [Testai 2004a]; 0.5 mM for 3',5'-cAMP (IC50: above 0.5 mM) [Testai 2004a]; 0.5 mM for adeno 5'-diphosphate (IC50: above 0.5 mM) [Testai 2004a]; 0.5 mM for 5-adenoylimino phosphate (IC50: above 0.5 mM) [Testai 2004a]; 0.8 mM for ATP (IC50: 0.8 mM) [Testai 2004a]; 2 mM for phosphatidylcholine (IC50: 2 mM) [Testai 2004a]; 10 mM for phosphate (IC50: 10 mM, non-competitive inhibition) [Testai 2004a]; 0.05 mM for 3-acetyl-11-keto-beta-boswellic acid (acid SMase) [Zhang 2009b]; 0.0109 mM for cowanol (pH and temperature not specified in the publication) [Arenz 2010]; 0.014 mM for alpha-mangostin (pH and temperature not specified in the publication) [Arenz 2010]; 0.0192 mM for cowanin (pH and temperature not specified in the publication) [Arenz 2010]; 0.07 mM for AD2765 (pH and temperature not specified in the publication) [Arenz 2010]
KM in Homo sapiens: 0.055 mM for sphingomyelin [Zou 1989]; 0.34 mM for 2-n-hexadecanoylamino-4-nitrophenylphosphorylcholine [Zou 1989]; 0.069 mM for sphingomyelin [Quintern 1987]; for sphingomyelin (comparison of values from enzymes of normal and mutated tissues) [Rousson 1987]; for sphingomyelin (influence of detergents) [Rousson 1987]; 0.024 mM for sphingomyelin [Weitz 1983]; 0.526 mM for sphingomyelin [Sakuragawa 1982]; 0.025 mM for sphingomyelin [Jones 1981, Lansmann 1996, Duan 1997]; 14.5 mM for bis-p-nitrophenyl phosphate [Jones 1981]; 0.1 mM for sphingomyelin [Yamanaka 1981]; 0.095 mM for sphingomyelin (enzyme B) [Yamaguchi 1977]; 0.3 mM for sphingomyelin (enzyme A) [Yamaguchi 1977]; 0.032 mM for sphingomyelin [Bartelsen 1998]; 0.2 mM for sphingomyelin [Samet 1999]; 1.7 mM for 2-(N-hexadecanoylamino)-4-nitrophenylphosphorylcholine (37°C, pH 5.5) [Qiu 2003]; 0.032 mM for sphingomyelin (37°C, pH 4.8) [Lansmann 2000]; 0.01871 mM for sphingomyelin [Krut 2006]; Michaelis-Menten kinetics [Muehle 2013]; 0.262 mM for CDP-choline (at pH 5.0 and 37°C) [Lim 2016]; 0.306 mM for ADP (at pH 5.0 and 37°C) [Lim 2016]; 0.327 mM for ATP (at pH 5.0 and 37°C) [Lim 2016]; 0.348 mM for ADP-ribose (at pH 5.0 and 37°C) [Lim 2016]; 0.391 mM for CDP-ethanolamine (at pH 5.0 and 37°C) [Lim 2016]
kcat in Homo sapiens: 0.374 s-1 for ADP (at pH 5.0 and 37°C) [Lim 2016]; 0.7357 s-1 for ATP (at pH 5.0 and 37°C) [Lim 2016]; 1.29 s-1 for CDP-choline (at pH 5.0 and 37°C) [Lim 2016]; 1.864 s-1 for CDP-ethanolamine (at pH 5.0 and 37°C) [Lim 2016]; 2.07 s-1 for ADP-ribose (at pH 5.0 and 37°C) [Lim 2016]
kcat/KM in Homo sapiens: 1.23 mM-1 s-1 for ADP (at pH 5.0 and 37°C) [Lim 2016]; 2.26 mM-1 s-1 for ATP (at pH 5.0 and 37°C) [Lim 2016]; 4.89 mM-1 s-1 for CDP-choline (at pH 5.0 and 37°C) [Lim 2016]; 5.71 mM-1 s-1 for CDP-ethanolamine (at pH 5.0 and 37°C) [Lim 2016]; 5.96 mM-1 s-1 for ADP-ribose (at pH 5.0 and 37°C) [Lim 2016]
Specific activity in Homo sapiens: 2.8 µmol/min/mg [Zou 1989]; different assay conditions, substrates etc. [Vanha-Perttula 1988, Rousson 1987, Weitz 1983, Sakuragawa 1982, Jones 1981, Yamanaka 1981, Callahan 1978, Pentchev 1977, Okazaki 1994, Lansmann 1996, Bartelsen 1998, Samet 1999]; 41 µmol/min/mg [Quintern 1987]; normal and Niemann Pick disease type C fibroblasts [Weitz 1983]; 13.3 µmol/min/mg (recombinant haSMase) [Lansmann 2003]; 21.1 µmol/min/mg [Qiu 2003]; 92.8 µmol/min/mg (5fold higher specific activity of rhASM purified from CHO cell-harvests stored at -20°C) [Qiu 2003]; 7.33 µmol/min/mg [Lansmann 2000]; activity of wild-type and mutant enzymes, overview [Lee 2007]; 0.007 µmol/min/mg (alkaline sphingomyelinase in liver with steatosis) [Cheng 2007a]; 0.047 µmol/min/mg (alkaline sphingomyelinase in liver with sclerosing cholangitis) [Cheng 2007a]; activity of Alk-SMase and correlation to neutral ceramidase in meconium of different gestational ages, overview [Duan 2006b]; measurement of transepithelial permeability and transepithelial resistance in Caco-2 cells, overview [Bock 2007]; 0.027 µmol/min/mg (recombinant human Alk-SMase, in 50 mM Tris) [Andersson 2008]
Function in Homo sapiens: malfunction (an inborn deficiency in aSMase activity leads to a lysosomal storage of sphingomyelin and a fatal pathology that has been designated as the type A and type B of Niemann-Pick-disease) [Arenz 2010]; besides the aSMase, an alkaline sphingomyelinase and two neutral sphingomyelinases 1 and 2, nSMase1 and nSMase2, exist [Arenz 2010]; physiological function (aSMase is known to induce apoptosis in a variety of cell lines and is emerging as an important mediator of inflammation in various pathological backgrounds) [Arenz 2010]; metabolism (all-trans-retinoic acid induction of nSMase2 stimulates an increase in ceramide levels followed by G0/G1 growth arrestin MCF-7 cells. nSMase2 siRNA significantly inhibits all-trans-retinoic acid effects on ceramide levels and growth arrest. Neither all-trans-retinoic acid stimulation nor nSMase2 overexpression have significant effects on classical cell cycle regulators such as p21/WAF1 or retinoblastoma. In contrast, all-trans-retinoic acid suppresses phosphorylation of ribosomal S6 kinase and its downstream targets S6 and eIF4B, which is significantly inhibited by nSMase2 siRNA. nSMase2 overexpression is sufficient to suppress S6K phosphorylation and signaling) [Clarke 2011]; physiological function (all-trans-retinoic acid regulation of nSMase2, overview) [Clarke 2011]; aSMase exists in two forms: a Zn2+-independent lysosomal aSMase, L-SMase, and a Zn2+-dependent secreted aSMase, S-SMase, that arise from alternative trafficking of a single protein precursor. Mechanism of aSMase maturation involving C-terminal proteolytic processing within, or in close proximity to, endolysosomes, overview [Jenkins 2011]; malfunction (deficiency of the enzyme leads to lysosomal accumulation of sphingomyelin resulting in in Niemann-Pick types A and B diseases) [Perrotta 2010]; metabolism (interaction in the NO/NOS and SMases/ceramide signaling pathways, overview) [Perrotta 2010]; from the gene of A-SMase, another product may be generated, i.e., the secretory SMase, which is very similar to A-SMase, differing only in the intracellular trafficking and in the need of zinc for activation [Perrotta 2010]; physiological function (role for A-SMase in the release of plasma membrane-derived microparticles, overview A-SMase is a cation-independent hydrolase contributing to the catabolism of sphingomyelin in lysosomes. Stress is believed to activate A-SMase to generate ceramide, which serves as a cellular mediator in initiating apoptotic response, the process is controlled by NO, detailed overview. A-SMase activity is also crucial for developmental programmed cell death of oocytes. Modeling of A-SMase function in apoptosis, overview) [Perrotta 2010]
Function in Homo sapiens: physiological function (role for the enzyme in the acceleration of the production of TNF-induced interleukin-6 as a pro-inflammatory cytokine, electrophiles can potentiate inflammation response by up-regulating of ASMase expression following formation of lipid rafts. Expression of ASMase facilitates the clustering of TNFR1 in the lipid raft that in turn enhanced the sensibility of TNF-alpha for the production of interleukin-6) [Kumagai 2012]; evolution (the enzyme is a member of the metallophosphoesterase enzyme family) [Traini 2014]; homology model of aSMase enzyme with consensus motif NX3CX3N, where X is any amino acid, overview. The central cysteine (C385) of the motif is also involved in a disulfide bridge with C431. The enzyme aSMase contains a sphingolipid activator protein (saposin) domain in its N-terminal region followed by a proline-rich linker, this domain also plays a role in stabilizing the structure of the enzyme [Traini 2014]; malfunction (acid sphingomelin-specific drugs and multiple small interfering RNAs strongly inhibit the infection by ebolavirus and ebolavirus glycoprotein pseudotyped viruses but not by the pseudotypes bearing the glycoprotein of vesicular stomatitis virus, overview. ASMase siRNA-treated cells resist EBOV infection) [Miller 2012]; physiological function (rhinovirus and measles virus each require the enzyme activity during early stages of infection, as well as the ebolavirus. Both sphingomyelin and ceramide are important components of lipid rafts and are potent signaling molecules. Each plays roles in mediating macropinocytosis, which has been shown to be important for ebolavirus infection. The binding of virus-like particles to cells is strongly associated with surface-localized ASMase as well as sphingomyelin-enriched sites, overview) [Miller 2012]; malfunction Niemann-Pick disease types A and B are autosomal recessive lysosomal storage disorders caused by acid sphingomyelinase deficiency due to mutation in the sphingomyelin phosphodiesterase 1 gene, clinical manifestations, overview [Toth 2012]; malfunction (decreasing ceramide levels by inhibiting ceramide synthase or neutral sphingomyelinase 2 leads to translocation of membrane-bound aPKC to the cytosol, concurrent with its activation and the phosphorylation of its substrate Aurora kinase A. Ceramide depletion leads to translocation of aPKC from the primary cilium and the apicolateral cell membrane to the cytosol) [He 2014]; physiological function (neural differentiation of human embryonic stem cells to neuroprogenitors is concurrent with a threefold elevation of ceramide, in particular, saturated, long-chain C16:0 ceramide (N-palmitoyl sphingosine) and nonsaturated, very long chain C24:1 ceramide (N-nervonoyl sphingosine), involving the enzyme activity, critical role of ceramide generated by nSMase2 in stem cell ciliogenesis and differentiation) [He 2014]
Function in Homo sapiens: malfunction (mediates a variety of stress-related cellular processes. The pathological effects of dysregulated acid sphingomyelinase activity are evident in several human diseases and indicate an important functional role for acid sphingomyelinase regulation. Alternative splicing of acid sphingomyelinase is of functional significance for the cellular stress response, possibly representing a mechanism for maintaining constant levels of cellular enzyme activity) [Rhein 2012]; metabolism (key enzyme in sphingolipid metabolism) [Muehle 2013]; physiological function (as a key enzyme in sphingolipid metabolism, acid sphingomyelinase is involved in the regulation of cell fate and signaling via hydrolysis of sphingomyelin to form ceramide. Increased activity of the lysosomal form is associated with various pathological conditions, the extracellular enzyme from cerebrospinal fluid migh also play a role in human disease) [Muehle 2013]; malfunction (enzyme inhibition blocks T-helper cell responses. Enzyme knockdown dampens CD3/CD28 signals and broadly inhibits T-helper cell responses) [Bai 2015]; physiological function (the enzyme mediates T-cell proliferation after anti-CD3/CD28 antibody stimulation and alters CD4+ T-cell activation signals by generating ceramide) [Bai 2015]; malfunction (acid sphingomyelinase inhibition causes cellular sphingomyelin accumulation, which induces cancer cell death specifically in hypoxic tumor spheroids) [Klutzny 2017]; malfunction (enzyme ablation reduces cell polarity) [Collenburg 2017]; physiological function (the enzyme activity is important in T cell recruitment and directional migration. The enzyme is highly important in directional T cell motility in response to SDF1-alpha) [Collenburg 2017]
Expression in Homo sapiens: down-regulated (3-acetyl-11-keto-beta-boswellic acid inhibits expression of acid sphingomyelinase in intestinal cells at high concentration 3-acetyl-11-keto-beta-boswellic acid decreases both the mass of acid SMase protein and the mRNA levels of acid SMase in the cells) [Zhang 2009b]; down-regulated (acid SMase protein is decreased by 20% in both Hep-G2 and Caco-2 cells at 0.1 mM ezetimibe) [Cheng 2009]; ezetimibe up to 0.05 mM has no effects on acid phosphatase activity in both Hep-G2 and Caco-2 cells, no change of alkaline phosphatase activity is identified by ezetimibe [Cheng 2009]; up-regulated (all-trans-retinoic acid induces nSMase2) [Clarke 2011]; up-regulated (electrophilic compounds such as diethyl malate, methyl mercury, and cigarette smoke extracts significantly enhanced the expression of acidic sphingomyelinase 6fold in bladder carcinoma ECV-304 cells) [Kumagai 2012]

References:
[Zou 1989] Zou, L.; Kojima, N.; Kito, M.; Yagi, K. Purification to homogeneity of human placental acid sphingomyelinase (1989), Biotechnol. Appl. Biochem., 11, 217-225.
[Vanha-Perttula 1988] Vanha-Perttula, T. Sphingomyelinases in human, bovine and porcine seminal plasma (1988), FEBS Lett., 233, 263-267.
[Quintern 1987] Quintern, L.E.; Weitz, G.; Nehrkorn, H.; Tager, J.M.; Schram, A.W.; Sandhoff, K. Acid sphingomyelinase from human urine: purification and characterization (1987), Biochim. Biophys. Acta, 922, 323-336.
[Rousson 1987] Rousson, R.; Bonnet, J.; Louisot, P.; Vanier, M.T. Presence of immunoreactive material in Niemann-Pick type A placenta using anti-sphingomyelinase rabbit gammaglobulins (1987), Biochim. Biophys. Acta, 924, 502-508.
[Christmanou 1985] Christmanou, H.; Kleinschmidt, T. Isolation of two forms of an activator protein for the enzymic sphingomyelin degradation from human Gaucher spleen (1985), Biol. Chem. Hoppe-Seyler, 366, 245-256.
[Weitz 1983] Weitz, G.; Lindl, T.; Hinrichs, U.; Sandhoff, K. Release of sphingomyelin phosphodiesterase (acid sphingomyelinase) by ammonium chloride from CL 1D mouse L-cells and human fibroblasts. Partial purification and characterization of the exported enzymes (1983), Hoppe-Seyler's Z. Physiol. Chem., 364, 863-871.
[Sakuragawa 1982] Sakuragawa, N. Acid sphingomyelinase of human placenta: purification, properties, and 125iodine labeling (1982), J. Biochem., 92, 637-646.
[Jones 1981] Jones, C.S.; Shankaran, P.; Callahan, J.W. Purification of sphingomyelinase to apparent homogeneity by using hydrophobic chromatography (1981), Biochem. J., 195, 373-382.
[Yamanaka 1981] Yamanaka, T.; Hanada, E.; Suzuki, K. Acid sphingomyelinase of human brain. Improved purification procedures and characterization (1981), J. Biol. Chem., 256, 3884-3889.
[Callahan 1981] Callahan, J.W.; Gerrie, J.; Jones, C.S.; Shankaran, P. Studies on the hydrophobic properties of sphingomyelinase (1981), Biochem. J., 193, 275-283.
[Callahan 1978] Callahan, J.W.; Shankaran, P.; Khalil, M.; Gerrie, J. Sphingomyelinases in human tissues. IV. Purification of sphingomyelinase from human placenta and effect of Triton X-100 (1978), Can. J. Biochem., 56, 885-891.
[Pentchev 1977] Pentchev, P.G.; Brady, R.O.; Gal, A.E.; Hibbert, S.R. The isolation and characterization of sphingomyelinase from human placental tissue (1977), Biochim. Biophys. Acta, 488, 312-321.
[Yamaguchi 1977] Yamaguchi, S.; Suzuki, K. Purification and characterization of sphingomyelinase from human brain (1977), J. Biol. Chem., 252, 3805-3813.
[Okazaki 1994] Okazaki, T.; Bielawska, A.; Domae, N.; Bell, R.M.; Hannun, Y.A. Characteristics and partial purification of a novel cytosolic, magnesium-independent, neutral sphingomyelinase activated in the early signal transduction of 1alpha,25-dihydroxyvitamin D3-induced HL-60 cell differentiation (1994), J. Biol. Chem., 269, 4070-4077.
[Lansmann 1996] Lansmann, S.; Ferlinz, K.; Hurwitz, R.; Bartelsen, O.; Glombitza, G.; Sandhoff, K. Purification of acid sphingomyelinase from human placenta: Characterization and N-terminal sequence (1996), FEBS Lett., 399, 227-231.
[Duan 1997] Duan, R.D.; Nilsson, A. Purification of a newly identified alkaline sphingomyelinase in human bile and effects of bile salts and phosphatidylcholine on enzyme activity (1997), Hepatology, 26, 823-830.
[Mansat 1997] Mansat, V.; Bettaieb, A.; Levade, T.; Laurent, G.; Jaffrezou, J.P. Serine protease inhibitors block neutral sphingomyelinase activation, ceramide generation, and apoptosis triggered by daunorubicin (1997), FASEB J., 11, 695-702.
[Chatterjee 1999] Chatterjee, S.; Han, H.; Rollins, S.; Cleveland, T. Molecular cloning, characterization, and expression of a novel human neutral sphingomyelinase (1999), J. Biol. Chem., 274, 37407-37412.
[Bartelsen 1998] Bartelsen, O.; Lansmann, S.; Nettersheim, M.; Le mM, T.; Ferlinz, K.; Sandhoff, K. Expression of recombinant human acid sphingomyelinase in insect Sf21 cells: purification, processing and enzymatic characterization (1998), J. Biotechnol., 63, 29-40.
[He 1999] He, X.; Miranda, S.R.P.; Xiong, X.; Dagan, A.; Gatt, S.; Schuchman, E.H. Characterization of human acid sphingomyelinase purified from the media of overexpressing chinese hamster ovary cells (1999), Biochim. Biophys. Acta, 1432, 251-264.
[Samet 1999] Samet, D.; Barenholz, Y. Characterization of acidic and neutral sphingomyelinase activities in crude extracts of HL-60 cells (1999), Chem. Phys. Lipids, 102, 65-77.
[Lansmann 2003] Lansmann, S.; Schuette, C.G.; Bartelsen, O.; Hoernschemeyer, J.; Linke, T.; Weisgerber, J.; Sandhoff, K. Human acid sphingomyelinase: Assignment of the disulfide bond pattern (2003), Eur. J. Biochem., 270, 1076-1088.
[Tomiuk 2000] Tomiuk, S.; Zumbansen, M.; Stoffel, W. Characterization and subcellular localization of murine and human magnesium-dependent neutral sphingomyelinase (2000), J. Biol. Chem., 275, 5710-5717.
[Qiu 2003] Qiu, H.; Edmunds, T.; Baker-Malcolm, J.; Karey, K.P.; Estes, S.; Schwarz, C.; Hughes, H.; Van Patten, S.M. Activation of human acid sphingomyelinase through modification or deletion of C-terminal cysteine (2003), J. Biol. Chem., 278, 32744-32752.
[Lansmann 2000] Lansmann, S.; Bartelsen, O.; Sandhoff, K. Purification and characterization of recombinant human acid sphingomyelinase expressed in insect Sf21 cells (2000), Methods Enzymol., 311, 149-156.
[Hofmann 2000] Hofmann, K.; Tomiuk, S.; Wolff, G.; Stoffel, W. Cloning and characterization of the mammalian brain-specific, Mg2+-dependent neutral sphingomyelinase (2000), Proc. Natl. Acad. Sci. USA, 97, 5895-5900.
[Wu 2006] Wu, J.; Nilsson, A.; Jonsson, B.A.; Stenstad, H.; Agace, W.; Cheng, Y.; Duan, R.D. Intestinal alkaline sphingomyelinase hydrolyses and inactivates platelet-activating factor by a phospholipase C activity (2006), Biochem. J., 394, 299-308.
[Liu 2006] Liu, F.; Cheng, Y.; Wu, J.; Tauschel, H.D.; Duan, R.D. Ursodeoxycholic acid differentially affects three types of sphingomyelinase in human colon cancer Caco 2 cells (2006), Cancer Lett., 235, 141-146.
[Koelzer 2004b] Koelzer, M.; Werth, N.; Sandhoff, K. Interactions of acid sphingomyelinase and lipid bilayers in the presence of the tricyclic antidepressant desipramine (2004), FEBS Lett., 559, 96-98.
[Krut 2006] Krut, O.; Wiegmann, K.; Kashkar, H.; Yazdanpanah, B.; Kronke, M. Novel tumor necrosis factor-responsive mammalian neutral sphingomyelinase-3 is a C-tail-anchored protein (2006), J. Biol. Chem., 281, 13784-13793.
[Testai 2004a] Testai, F.D.; Landek, M.A.; Goswami, R.; Ahmed, M.; Dawson, G. Acid sphingomyelinase and inhibition by phosphate ion: role of inhibition by phosphatidyl-myo-inositol 3,4,5-triphosphate in oligodendrocyte cell signaling (2004), J. Neurochem., 89, 636-644.
[Zhou 2004] Zhou, Q.; Band, M.R.; Hernandez, A.; Liu, Z.L.; Kummerow, F.A. 27-Hydroxycholesterol inhibits neutral sphingomyelinase in cultured human endothelial cells (2004), Life Sci., 75, 1567-1577.
[Clarke 2006a] Clarke, C.J.; Snook, C.F.; Tani, M.; Matmati, N.; Marchesini, N.; Hannun, Y.A. The extended family of neutral sphingomyelinases (2006), Biochemistry, 45, 11247-11256.
[Lee 2007] Lee, C.Y.; Tamura, T.; Rabah, N.; Lee, D.Y.; Ruel, I.; Hafiane, A.; Iatan, I.; Nyholt, D.; Laporte, F.; Lazure, C.; Wada, I.; Krimbou, L.; Genest, J. Carboxyl-terminal disulfide bond of acid sphingomyelinase is critical for its secretion and enzymatic function (2007), Biochemistry, 46, 14969-14978.
[Clarke 2006b] Clarke, C.J.; Hannun, Y.A. Neutral sphingomyelinases and nSMase2: bridging the gaps (2006), Biochim. Biophys. Acta, 1758, 1893-1901.
[Cheng 2007a] Cheng, Y.; Wu, J.; Hertervig, E.; Lindgren, S.; Duan, D.; Nilsson, A.; Duan, R.D. Identification of aberrant forms of alkaline sphingomyelinase (NPP7) associated with human liver tumorigenesis (2007), Br. J. Cancer, 97, 1441-1448.
[Doehner 2007] Doehner, W.; Bunck, A.C.; Rauchhaus, M.; von Haehling, S.; Brunkhorst, F.M.; Cicoira, M.; Tschope, C.; Ponikowski, P.; Claus, R.A.; Anker, S.D. Secretory sphingomyelinase is upregulated in chronic heart failure: a second messenger system of immune activation relates to body composition, muscular functional capacity, and peripheral blood flow (2007), Eur. Heart J., 28, 821-828.
[Duan 2007b] Duan, R. Sphingomyelinase and ceramidase in the intestinal tract (2007), Eur. J. Lipid Sci. Technol., 109, 987-993.
[Walton 2006] Walton, K.A.; Gugiu, B.G.; Thomas, M.; Basseri, R.J.; Eliav, D.R.; Salomon, R.G.; Berliner, J.A. A role for neutral sphingomyelinase activation in the inhibition of LPS action by phospholipid oxidation products (2006), J. Lipid Res., 47, 1967-1974.
[Kornhuber 2008] Kornhuber, J.; Tripal, P.; Reichel, M.; Terfloth, L.; Bleich, S.; Wiltfang, J.; Gulbins, E. Identification of new functional inhibitors of acid sphingomyelinase using a structure-property-activity relation model (2008), J. Med. Chem., 51, 219-237.
[Duan 2006b] Duan, R.; Cheng, Y.; Joensson, B.A.; Ohlsson, L.; Herbst, A.; Hellstroem-Westas, L.; Nilsson, A. Human meconium contains significant amounts of alkaline sphingomyelinase, neutral ceramidase, and sphingolipid metabolites (2006), Pediatr. Res., 61, 61-66.
[Cheng 2007b] Cheng, Y.; Kozubek, A.; Ohlsson, L.; Sternby, B.; Duan, R.D. Curcumin decreases acid sphingomyelinase activity in colon cancer Caco-2 cells (2007), Planta Med., 73, 725-730.
[Bock 2007] Bock, J.; Liebisch, G.; Schweimer, J.; Schmitz, G.; Rogler, G. Exogenous sphingomyelinase causes impaired intestinal epithelial barrier function (2007), World J. Gastroenterol., 13, 5217-5225.
[Andersson 2008] Andersson, D.; Kotarsky, K.; Wu, J.; Agace, W.; Duan, R.D. Expression of alkaline sphingomyelinase in yeast cells and anti-inflammatory effects of the expressed enzyme in a rat colitis model (2008), Digest. Dis. Sci., 54, 1440-1448.
[Smith 2008a] Smith, E.L.; Schuchman, E.H. The unexpected role of acid sphingomyelinase in cell death and the pathophysiology of common diseases (2008), FASEB J., 22, 3419-3431.
[Corcoran 2008] Corcoran, C.A.; He, Q.; Ponnusamy, S.; Ogretmen, B.; Huang, Y.; Sheikh, M.S. Neutral sphingomyelinase-3 is a DNA damage and nongenotoxic stress-regulated gene that is deregulated in human malignancies (2008), Mol. Cancer Res., 6, 795-807.
[Zhang 2009b] Zhang, Y.; Duan, R.D. Boswellic acid inhibits expression of acid sphingomyelinase in intestinal cells (2009), Lipids Health Dis., 8, 51.
[Cheng 2009] Cheng, Y.; Liu, F.; Wu, J.; Zhang, Y.; Nilsson, A.; Duan, R.D. Ezetimibe inhibits expression of acid sphingomyelinase in liver and intestine (2009), Lipids, 44, 897-906.
[Arenz 2010] Arenz, C. Small molecule inhibitors of acid sphingomyelinase (2010), Cell. Physiol. Biochem., 26, 1-8.
[Clarke 2011] Clarke, C.J.; Mediwala, K.; Jenkins, R.W.; Sutton, C.A.; Tholanikunnel, B.G.; Hannun, Y.A. Neutral sphingomyelinase-2 mediates growth arrest by retinoic acid through modulation of ribosomal S6 kinase (2011), J. Biol. Chem., 286, 21565-21576.
[Jenkins 2011] Jenkins, R.W.; Idkowiak-Baldys, J.; Simbari, F.; Canals, D.; Roddy, P.; Riner, C.D.; Clarke, C.J.; Hannun, Y.A. A novel mechanism of lysosomal acid sphingomyelinase maturation: requirement for carboxyl-terminal proteolytic processing (2011), J. Biol. Chem., 286, 3777-3788.
[Perrotta 2010] Perrotta, C.; Clementi, E. Biological roles of Acid and neutral sphingomyelinases and their regulation by nitric oxide (2010), Physiology, 25, 64-71.
[Kumagai 2012] Kumagai, T.; Ishino, T.; Nakagawa, Y. Acidic sphingomyelinase induced by electrophiles promotes proinflammatory cytokine production in human bladder carcinoma ECV-304 cells (2012), Arch. Biochem. Biophys., 519, 8-16.
[Traini 2014] Traini, M.; Quinn, C.M.; Sandoval, C.; Johansson, E.; Schroder, K.; Kockx, M.; Meikle, P.J.; Jessup, W.; Kritharides, L. Sphingomyelin phosphodiesterase-like 3A (SMPDL3A) is a novel nucleotide phosphodiesterase regulated by cholesterol in human macrophages (2014), J. Biol. Chem., 289, 32895-32913.
[Miller 2012] Miller, M.E.; Adhikary, S.; Kolokoltsov, A.A.; Davey, R.A. Ebolavirus requires acid sphingomyelinase activity and plasma membrane sphingomyelin for infection (2012), J. Virol., 86, 7473-7483.
[Toth 2012] Toth, B.; Erdoes, M.; Szekely, A.; Ritli, L.; Bagossi, P.; Suemegi, J.; Marodi, L. Molecular genetic characterization of novel sphingomyelin phosphodiesterase 1 mutations causing Niemann-Pick disease (2012), JIMD Rep., 3, 125-129.
[He 2014] He, Q.; Wang, G.; Wakade, S.; Dasgupta, S.; Dinkins, M.; Kong, J.N.; Spassieva, S.D.; Bieberich, E. Primary cilia in stem cells and neural progenitors are regulated by neutral sphingomyelinase 2 and ceramide (2014), Mol. Biol. Cell, 25, 1715-1729.
[Rhein 2012] Rhein, C.; Tripal, P.; Seebahn, A.; Konrad, A.; Kramer, M.; Nagel, C.; Kemper, J.; Bode, J.; Muehle, C.; Gulbins, E.; Reichel, M.; Becker, C.M.; Kornhuber, J. Functional implications of novel human acid sphingomyelinase splice variants (2012), PLoS ONE, 7, e35467.
[Muehle 2013] Muehle, C.; Huttner, H.B.; Walter, S.; Reichel, M.; Canneva, F.; Lewczuk, P.; Gulbins, E.; Kornhuber, J. Characterization of acid sphingomyelinase activity in human cerebrospinal fluid (2013), PLoS ONE, 8, e62912.
[Bai 2015] Bai, A.; Kokkotou, E.; Zheng, Y.; Robson, S.C. Role of acid sphingomyelinase bioactivity in human CD4+ T-cell activation and immune responses (2015), Cell Death Dis., 6, e1828 .
[Klutzny 2017] Klutzny, S.; Lesche, R.; Keck, M.; Kaulfuss, S.; Schlicker, A.; Christian, S.; Sperl, C.; Neuhaus, R.; Mowat, J.; Steckel, M.; Riefke, B.; Prechtl, S.; Parczyk, K.; Steigemann, P. Functional inhibition of acid sphingomyelinase by fluphenazine triggers hypoxia-specific tumor cell death (2017), Cell Death Dis., 8, e2709 .
[Lim 2016] Lim, S.M.; Yeung, K.; Tresaugues, L.; Ling, T.H.; Nordlund, P. The structure and catalytic mechanism of human sphingomyelin phosphodiesterase like 3a--an acid sphingomyelinase homologue with a novel nucleotide hydrolase activity (2016), FEBS J., 283, 1107-1123 .
[Collenburg 2017] Collenburg, L.; Beyersdorf, N.; Wiese, T.; Arenz, C.; Saied, E.M.; Becker-Flegler, K.A.; Schneider-Schaulies, S.; Avota, E. The activity of the neutral sphingomyelinase is important in T cell recruitment and directional migration (2017), Front. Immunol., 8, 1007 .